SynGO synapse annotation of Ppp3cc
GO-CAM causal activity model. Organism: Mus musculus.
Rationale: Authors generated a specific antibody against calcineurin gamma which they used for studying the cellular localization of the protein. Coimmunostaining of primary hippocampal neurons reveals colocalization of CNA gamma with the glutamatergic presynaptic marker VGlut, which suggest the presence of CNA gamma in glutamatergic synapses. Subsequent pre-embedding immunoEM performed in hippocampal sections revealed CNA gamma immunoreactivity in the presynaptic compartment, in the vicinity of synaptic vesicles. This was supported by post-embedding immunogold EM, which also revealed the presence of the protein in the cytosol of the presynaptic compartment.. Experimental description: Fluoresence immunocytochemistry analysis of CNAgamma was performed on cultured rat hippocampal neurons. For electron microscopy, vibratome sections from mouse hippocampi were used incubated with an anti-mouse CNA gamma antibody. For antisera generation, human and mouse CNA gamma peptides were used. -Labeling of cultured rat hippocampal neurons was done with antibodies against rat CNA gamma (affinity purified antisera).

Annotated activities:
1. activity of Ppp3cc [PMID 26627835]
   occurs in: presynaptic cytosol (part of glutamatergic synapse (part of hippocampal formation)) [PMID 26627835]

Gene products: Ppp3cc